Organism: Homo sapiens
Source: HumanCyc (gene list; steps from MetaCyc)

Steps:
1. queuine + a guanine34 in tRNA => a queuosine34 in tRNA + guanine (EC 2.4.2.64)
   enzyme: tRNA-guanosine34 queuine transglycosylase, encoded by QTRT2 + QTRT1; cofactors: Zn2+; located in mitochondrial outer membrane, mitochondrion, cytoplasm

Genes (2): QTRT2, QTRT1

This is the pathway queuosine biosynthesis II (queuine salvage)

Identifier: PWY-8105
Pathway class: Queuosine Biosynthesis and Salvage
Expected taxonomic range: Viridiplantae; Metazoa; Bacteria
